Kinetic measurements of one enzymatic reaction
Arabidopsis thaliana: phenol beta-glucosyltransferase (EC 2.4.1.35), UGT71C1 (O82381). Source: Regioselectivity of glucosylation of caffeic acid by a UDP-glucose:glucosyltransferase is maintained in planta (PMID 12741958).
  forward direction; rate law Michaelis-Menten; recombinant; pH 7, 30 °C; concentration(UDPglucose) 0.005 M, concentration(unknown compound) 0.005 mg/ml, kcat/Km(Quercetin) 1.2e+04 M^-1 s^-1, Km(Quercetin) 9e-05 M, concentration(Quercetin) 0 to 0.005 M

Reaction: UDPglucose + Quercetin <-> UDP + Quercetin glucoside (SABIO-RK)